Cooperation of esBAF and PRC2 during pluripotency maintenance
Epigenetics of Pluripotent Cells . S.P. Medvedev, et al. Acta Naturae. 2012 Oct-Dec;4(4):28-46. PMC3548172, F3

Cooperation of esBAF and PRC2 during pluripotency maintenance. esBAF and PRC2 can act both synergically and antagonistically. esBAF antagonizes PRC2 when regulating the target genes of the LIF-STAT3 signaling pathway, thus preparing the chromatin structure for activation by the phosphorylated STAT3 form (green arrow). Meanwhile, esBAF acts together with PRC2 to repress transcription of HOX genes (red lines with stoppers). However, expression of pluripotency genes can be activated or repressed by esBAF (blue arrow) []

Text mining of the figure suggests these Homo sapiens genes: LIF, STAT3, SOX2, NANOG
Text mining of the figure suggests these Mus musculus genes: Lif, Stat3, Sox2, Nanog, Hoxa, Hoxb, Hoxc, Hoxd
